Enzyme: aureusidin synthase
EC 1.21.3.6
Class: Oxidoreductases > Catalysing the reaction X-H + Y-H = X-Y > With oxygen as acceptor
Systematic name: 2',4,4',6'-tetrahydroxychalcone 4'-O-beta-D-glucoside:oxygen oxidoreductase
Also called: AmAS1

[Reaction]
  (1) 2',4,4',6'-tetrahydroxychalcone 4'-O-beta-D-glucoside + O2 = aureusidin 6-O-beta-D-glucoside + H2O
  (2) 2',3,4,4',6'-pentahydroxychalcone 4'-O-beta-D-glucoside + 1/2 O2 = aureusidin 6-O-beta-D-glucoside + H2O
  (3) 2',3,4,4',6'-pentahydroxychalcone 4'-O-beta-D-glucoside + O2 = bracteatin 6-O-beta-D-glucoside + H2O

[Reactions in KEGG]
  Naringenin chalcone + Oxygen <=> Aureusidin + H2O (R07224)
  2 Eriodictyol chalcone + Oxygen <=> 2 Aureusidin + 2 H2O (R07225)
  Eriodictyol chalcone + Oxygen <=> Bracteatin + H2O (R08005)
  2',4,4',6'-Tetrahydroxychalcone 4'-O-glucoside + Oxygen <=> Aureusidin 6-O-glucoside + H2O (R08008)
  2 2',3,4,4',6'-Peptahydroxychalcone 4'-O-glucoside + Oxygen <=> 2 Aureusidin 6-O-glucoside + 2 H2O (R08010)
  2',3,4,4',6'-Peptahydroxychalcone 4'-O-glucoside + Oxygen <=> Bracteatin 6-O-glucoside + H2O (R08009)

[Substrates]
  2',4,4',6'-tetrahydroxychalcone 4'-O-beta-D-glucoside; O2; 2',3,4,4',6'-pentahydroxychalcone 4'-O-beta-D-glucoside

[Products]
  aureusidin 6-O-beta-D-glucoside; H2O; bracteatin 6-O-beta-D-glucoside

[Pathways]
  Flavonoid biosynthesis (map00941)
  Biosynthesis of secondary metabolites (map01110)

[Comment]
  A copper-containing glycoprotein that plays a key role in the yellow coloration of flowers such as Antirrhinum majus (snapdragon). The enzyme is a homologue of plant polyphenol oxidase [1] and catalyses two separate chemical transformations, i.e. 3-hydroxylation and oxidative cyclization (2',-dehydrogenation). H2O2 activates reaction (1) but inhibits reaction (2). Originally considered to act on the phenol but now thought to act mainly on the 4'-O-beta-D-glucoside in vivo [4].

[Orthologs]
  aureusidin synthase (AS1, K13079)

[History]
  EC 1.21.3.6 created 2003, modified 2012

[References]
  Nakayama T et al. Aureusidin synthase: a polyphenol oxidase homolog responsible for flower coloration. Science 290:1163-6 (2000) PMID:11073455
  Nakayama T et al. Specificity analysis and mechanism of aurone synthesis catalyzed by aureusidin synthase, a polyphenol oxidase homolog responsible for flower coloration. FEBS Lett 499:107-11 (2001) PMID:11418122
  Sato T et al. Enzymatic formation of aurones in the extracts of yellow snapdragon flowers. Plant Sci 160:229-236 (2001) PMID:11164594
  Ono E et al. Yellow flowers generated by expression of the aurone biosynthetic pathway. Proc Natl Acad Sci U S A 103:11075-80 (2006) PMID:16832053
